# Overhydrated hereditary stomatocytosis
KEGG disease H01979
Also called: Hereditary xerocytosis
Category: Hematologic disease

Overhydrated hereditary stomatocytosis (OHST), which is clinically characterized by a hemolytic anemia, is a rare, dominantly inherited disorder of red blood cells (RBCs) associated with increased membrane permeability to monovalent cations and increased activity of the Na+K+-ATPase. The influx of Na+ exceeds the loss of K+ causing water influx and resulting in swollen erythrocytes, hemolysis, and stomatocyte formation. The OHST phenotype is also associated with a dramatic decrease or the absence of the 32-kDa membrane raft protein stomatin. OHST diagnosis is based on a hemolytic anemia associated with a massive right shift of the osmotic gradient ektacytometry curve and a decreased osmotic resistance, together with a major increase in a monovalent cation leak. Recently, OHST was found to be linked to amino acid substitutions in Rh-associated glycoprotein (RhAG).

Genes:
- RHAG (Rh associated glycoprotein)

Parent group:
- Hereditary stomatocytosis

Classification:
- Human diseases in ICD-11 classification > 03 Diseases of the blood or blood-forming organs > Anaemias or other erythrocyte disorders > Haemolytic anaemias > Congenital haemolytic anaemia > 3A10  Hereditary haemolytic anaemia

Cross-references:
- ICD-11: 3A10.Y
- MeSH: C566111
- OMIM: 185000

References:
- LOCK SP et al. Stomatocytosis: a hereditary red cell anomally associated with haemolytic anaemia. Br J Haematol 7:303-14 (1961) doi:10.1111/j.1365-2141.1961.tb00341.x
- Genetet S et al. Human RhAG ammonia channel is impaired by the Phe65Ser mutation in overhydrated stomatocytic red cells. Am J Physiol Cell Physiol 302:C419-28 (2012) doi:10.1152/ajpcell.00092.2011
- Darghouth D et al. Alterations of red blood cell metabolome in overhydrated hereditary stomatocytosis. Haematologica 96:1861-5 (2011) doi:10.3324/haematol.2011.045179
- Wilkinson DK et al. Membrane raft actin deficiency and altered Ca2+-induced vesiculation in stomatin-deficient overhydrated hereditary stomatocytosis. Biochim Biophys Acta 1778:125-32 (2008) doi:10.1016/j.bbamem.2007.09.016
- Shmukler BE et al. Autosomal dominant overhydrated stomatocytosis associated with the heterozygous RhAG mutation F65S: a case of missed heterozygosity due to allelic dropout. Br J Haematol 161:602-4 (2013) doi:10.1111/bjh.12261
